Reaction: H2O + N-Formyl-Met-Leu-Phe <-> Formate + Met-Leu-Phe (SABIO-RK)

Arabidopsis thaliana: peptide deformylase (EC 3.5.1.88), PDF1A (Q9FV53). Source: Distinctive features of the two classes of eukaryotic peptide deformylases (PMID 11733990).
  - N-Formyl-Met-Leu-Phe + H2O => Met-Leu-Phe + Formate; cofactor Zn2+; rate law Michaelis-Menten; recombinant; pH 7.5, 37 °C; Km(N-Formyl-Met-Leu-Phe) 0.00023 ± 6e-05 M, kcat 0.7 ± 0.1 s^-1